monolignol glucosides biosynthesis

Organism: Arabidopsis thaliana
Source: AraCyc PMN 17

Steps:
1. UDP-α-D-glucose + dihydroconiferyl alcohol => H+ + dihydroconiferyl alcohol glucoside + UDP (EC 2.4.1; RXN-95)
   no enzyme is linked to this step in the database
2. UDP-α-D-glucose + sinapaldehyde => H+ + sinapaldehyde glucoside + UDP (EC 2.4.1; RXN-92)
   enzyme: UDP-glucose:sinapaldehyde 4-β-D-glucosyltransferase, encoded by AT3G50740
3. UDP-α-D-glucose + coniferaldehyde => H+ + coniferaldehyde glucoside + UDP (EC 2.4.1; RXN-91)
   enzyme: UDP-glucose:coniferaldehyde 4-β-D-glucosyltransferase, encoded by AT3G50740
4. UDP-α-D-glucose + sinapyl alcohol => H+ + syringin + UDP (EC 2.4.1.111; RXN-90)
   no enzyme is linked to this step in the database

Genes (1): UGT72E1

Identifier: PWY-83
Pathway class: Glycosylation; Lignin Biosynthesis; Metabolic Clusters
References: PMID 11042211, 10973093, 5593877, 4731963, 11430981, 10853, 6210530, 15907484, 11430982, 9211851

Summary:
Supporting evidence for this pathway in Arabidopsis thaliana col: Enzyme(s) that catalyzes one or more of the key reactions in this pathway were predicted in Arabidopsis thaliana col. Summary from MetaCyc: General Background In terms of both frequency and magnitude of plant biomass accumulation, the transfer of the glycosyl moiety is one of the most important biochemical reactions known. Two-thirds of the biosphere`s carbon existing as carbohydrates is due to this kind of reaction. Transfer of the glycosyl moiety from sugar nucleotides to a large number and molecular diversity of acceptors is catalyzed by glycosyltransferases. Glucosyltransferases as one subclass of glycosyltransferases are involved in the glucosylation of a broad variety of secondary plant metabolites, amongst them monolignols involved in the metabolic sequence of lignin biosynthesis. Modifying enzymes such as the multigene family of glucosyltransferases contribute to the plasticity of metabolism where corresponding products are either involved in a particular biosynthetic route or may act as gateways into different metabolic pathways [PMID 11042211] [PMID 10973093]. The presence and significance to lignification of glucosylated cinnamyl alcohols in the cambium of woody plants were emphasized several decades ago by Freudenberg [PMID 5593877]. Although gucosyltransferases in general may cover a broad substrate spectrum it has been demonstrated that certain glucosyltransferases exhibit a rather strict specificity towards their substrates [PMID 4731963] [PMID 11430981] [PMID 15907484]. About This Pathway The most prominent monolignol glucoside accumulating in a variety of plants is the 4-O-β-D-glucopyranoside of trans-coniferyl alcohol, i.e. coniferin (coniferin metabolism). The enzyme catalyzing the formation of coniferin has been purified from different plant sources [PMID 10853] and appears to be most active in developing xylem of gymnosperms [PMID 6210530] [PMID 11430981]. The UDPG:coniferyl alcohol glucosyltransferase (CAGT) also glucosylates sinapyl alcohol with high efficiency in pine cambium and cell cultures of Forsythia and Rosa spec. [PMID 10853]. In addition, coniferyl and sinapyl aldehydes have been converted with comparable catalytic efficiency [PMID 6210530] [PMID 11430981] [PMID 10853]. Recent investigation of the multigene family encoding enzymes conjugating lignin monomers in Arabidopsis thaliana [PMID 15907484] revealed a single gene expressing a CAGT highly specific for coniferyl and sinapyl aldehydes. The recombinant expressed enzyme significantly differs from the other members of this gene family with regard to substrate preference as they specifically encode enzymes for the glucosylation of the monolignol alcohols. These findings confirm the long assumed incorporation of aldehydic components into lignin because the phloroglucinol-HCl lignin specific dye reaction depends on the presence of aldehyde groups. Additionally, it has been demonstrated that dihydroconiferyl alcohol, a monomer isolated from developing xylem of Pinus contorta but usually not regarded as an important component of the lignin biosynthetic pathway had also been converted into the 4-O-β-D-glucopyranoside [PMID 11430981]. Moreover, the catalytic activity for the formation of dihydroconiferyl alcohol has been found in the microsomal fraction of developing pine xylem [PMID 11430982]. In addition, this rare monolignol has been determined as a major component in lignin of a mutant loblolly pine accounting for around 30% per unit [PMID 9211851] emphasizing the metabolic plasticity of monomeric components involved in lignin biosynthesis.
